One lipid class (a kind of Ganglioside GD1b), from SwissLipids.
SMILES: [C@@]1(O[C@]([C@@H]([C@H](C1)O)NC(C)=O)([C@@H]([C@@H](CO)O)O)[H])(C([O-])=O)O[C@@H]([C@H]([C@@]2(O[C@](O[C@H]3[C@H]([C@H](O[C@H]([C@@H]3O)O[C@@H]4[C@H](O[C@@H](OC[C@@H]([C@@H]([C@@H](CCCCCCCCCCCCCC)O)O)NC(=O)*)[C@@H]([C@H]4O)O)CO)CO)O[C@H]5[C@@H]([C@H]([C@@H](O)[C@H](O5)CO)O[C@@H]6O[C@@H]([C@@H]([C@@H]([C@H]6O)O)O)CO)NC(C)=O)(C[C@H](O)[C@H]2NC(=O)C)C([O-])=O)[H])O)CO

Name of this entry: Ganglioside GD1b(t18:0).